Signalling family: AGRN signalling
Organism: Homo sapiens
Source: CellChatDB v2

Ligand -> receptor pairs (+ joins subunits):
- AGRN -> DAG1 (ecm-receptor; KEGG: hsa04512)

Ligand-side genes: AGRN (Agrin)
Receptor genes: DAG1 (Dystroglycan 1)